SynGO synapse annotation of Chrna5
Organism: Mus musculus
Type: Gene Ontology causal activity model
Rationale: Figure 1E: Fast-rising phase of cholinergic responses in voltage clamp (-75 mV) in α5WT (top) and α5KO (bottom) were recorded and linear fit (green) to the first 50 ms of the response from the light onset. Figure 1F: Bar graph represents the rising slope (in pA/s) of the current determined from the linear fit in α5WT and α5KO. α5KO mice show a significantly slower onset of cholinergic responses as compared to WT. Figure 1G: Average current-clamp response of α5WT and α5KO neurons. Figure 1H: Bar graph representing the rising slope (mV/s) of the depolarization determined from the linear fit in α5WT and α5KO show a significantly slower onset of cholinergic responses from α5KO as compared to WT. Table1: Other electrophysiological properties between α5KO and α5WT were not significantly different. In order to test if the delayed effect on the onset was caused by the α5 subunit, pan-muscarinic receptor blocker, atropine was used. Figure 2F and H: Fast-rising phase of cholinergic responses in α5WT and α5KO was recorded and linear fit (green) to the first 50 ms of the response from light onset after the application of atropine. The bar graph represents the rising slope (pA/s) of the current determined from the linear fit showing that α5KO shows a significantly slower onset of cholinergic responses from α5KO as compared to WT in the presence of atropine. Figure 2G-I: The time of peak current, as measured from the exponential fits to the responses was significantly slower in α5KO as compared to α5WT. Figure 2J: α5KO neurons show a significantly greater decay time constant compared with α5WT neurons. Figure 4A-C: Blocking acetylcholinesterase causes the optogenetic cholinergic responses to nearly double in the α5WT, but the increase is not significant in the α5KO. α5KO neurons show smaller cholinergic responses compared with α5WT neurons following cholinesterase block because they might be susceptible to greater desensitization in the prolonged presence of high acetylcholine levels at the synapse. Figure 4D-G: The α5WT optogenetic cholinergic response is unchanged by the application of nicotine, whereas the α5KO optogenetic response is rapidly attenuated. While α5KO neurons exhibit 80% desensitization at the end of a 10 min exposure and a τdecay of 5.7 min, α5WT neurons show only 2.5% desensitization. Chrna5 is protective against desensitization by low agonist concentrations, and more resilient than non-alpha5-containing nicotinic receptors found in the α5KO at higher agonist concentrations. Thus, Chrna5 is essential to protect prefrontal endogenous cholinergic signalling from desensitization induced either by high acetylcholine levels or acute exposure to nicotine.. Experimental description: To elicit endogenous acetylcholine release optogenetically and examine responses in α5 wild-type (α5WT) and α5 knock-out (α5KO) littermate mice, two compound transgenic mouse lines were created. The first was achieved by crossing ChAT-ChR2 (catalog #014546, The Jackson Laboratory; Zhao et al., 2011) with α5KO mice (Salas et al., 2003) to achieve parents. These mice were crossed with α5HET mice to generate α5WT and α5KO ChAT-ChR2/+ mice. The breeding schematic is represented in Figure 1A. All animals were bred on a C57BL/6 background.
Gene products: Chrna5

Annotated activities:
1. activity of Chrna5 [knockout, patch-clamp recording: PMID 32817066]
   part of: obsolete regulation of postsynaptic neurotransmitter receptor activity (occurs in cholinergic synapse (part of cerebral cortex)) [PMID 32817066]